Pathway: coenzyme A biosynthesis
Organism: Gloeothece citriformis (strain PCC 7424) (Cyanothece sp. (strain PCC 7424))

Class: Cofactor biosynthesis

Sub-pathway: CoA from (R)-pantothenate
Step 4 of 5: Phosphopantetheine adenylyltransferase, gene coaD (PCC7424_1994), UniProt B7KEW8, EC 2.7.7.3
  (R)-4'-phosphopantetheine + ATP + H(+) = 3'-dephospho-CoA + diphosphate [RHEA:19801]
  Cofactors: Mg(2+)
  Location: Cytoplasm
  Function: Reversibly transfers an adenylyl group from ATP to 4'-phosphopantetheine, yielding dephospho-CoA (dPCoA) and pyrophosphate.
  Evidence for the pathway: by sequence model
